Tmeff2 (MGI:MGI:1861735)
Organism: Mus musculus
Type: Gene Ontology causal activity model

Annotated activities:
- Tmeff2 acts causally upstream of or within negative regulation of cell migration [sequence orthology: PMID 24632071]
- Tmeff2 acts causally upstream of or within negative regulation of stress fiber assembly [sequence orthology: PMID 24632071]
- Tmeff2 acts causally upstream of or within wound healing, spreading of cells [sequence orthology: PMID 24632071]
- Tmeff2 acts causally upstream of or within negative regulation of integrin biosynthetic process [sequence orthology: PMID 24632071]